T-box(Val) - Staphylococcaceae
Staphylococcaceae, RegPrecise 3

Biological process: Amino acid metabolism
Effector: Val-tRNA
Regulator family: RF00230
Regulator type: RNA regulatory element
Genomes: Staphylococcus aureus subsp. aureus N315 (1 genes); Staphylococcus epidermidis ATCC 12228 (1 genes); Staphylococcus haemolyticus JCSC1435 (1 genes); Staphylococcus saprophyticus subsp. saprophyticus ATCC 15305 (1 genes); Staphylococcus carnosus subsp. carnosus TM300 (1 genes); Macrococcus caseolyticus JCSC5402 (1 genes)

Regulated gene orthologs, most conserved first:
- valS (Valyl-tRNA synthetase (EC 6.1.1.9)): 6 of 6 genomes (SA1488, SE1339, SH1263, SSP1101, Sca_1269, MCCL_1298)
